MNXR147307: glucan 1,4-beta-glucosidase

Reaction: D-glucose + Cellobiose = D-cellotriose + H2O
Not balanced or not checked.
EC numbers: 3.2.1.74 (glucan 1,4-beta-glucosidase)

The same reaction in each source database:
- KEGG R06105: Cellotriose + H2O <=> Cellobiose + D-Glucose
